SGPP1: pathway-derived functional interactions
Reactome functional interaction network. Organism: Homo sapiens.

SGPP1 is acted on by [expression control] ETS1, ETS2, ETV4, JUN, LEF1, POU2F1, POU2F2, SP1.